The PA-mediated activation of mTORC1 signaling
Phosphatidic acid mediates activation of mTORC1 through the ERK signaling pathway. Jeremiah N. Winter, et al. Am J Physiol Cell Physiol. 2010 Aug;299(2):C335-C344. PMC2928642, F8

Model for the PA-mediated activation of mTORC1 signaling. PA is hydrolyzed by phospholipase A (PLA), and resulting LPA activates the endothelial differentiation gene (EDG-2) receptor. Activation of the EDG-2 receptor results in upregulated signaling through the MEK-ERK pathway via 2 distinct mechanisms. One mechanism involves a G protein-mediated increase in PLD activity, leading to hydrolysis of phosphatidylcholine (PC) to choline and PA. PA then binds to Raf, allowing for activation of the ERK cascade. The second mechanism involves G proteins acting through Ras to activate the MEK-ERK pathway. Subsequently, ERK acts to inhibit tuberous sclerosis complex (TSC1/2), thereby increasing GTP loading on Ras homolog enriched in brain (Rheb) and, thus, upregulating mTORC1 activation. mTORC1 then phosphorylates downstream targets, such as S6K1 and eukaryotic initiation factor 4E-binding protein (4E-BP1), ultimately leading to increased mRNA translation. Leucine also activates mTORC1, although the mechanism involved in the effect is not understood.

Text mining of the figure suggests these Homo sapiens genes: LPA, PC, TSC2, TSC1, RHEB
